Reaction: (R)-lactate (MNXM1371362) + 2 Cytochromes-C (MNXM731583) = pyruvate (MNXM23) + 2 Cytochromes-C-Reduced (MNXM537)
Not balanced or not checked.
Compounds:
- (R)-lactate (MNXM1371362; chebi:16004), C3H5O3, charge -1, SMILES C[C@@H](O)C(=O)[O-]
- Cytochromes-C (MNXM731583; seedM:cpd29192)
- pyruvate (MNXM23; chebi:15361), C3H3O3, charge -1, SMILES CC(=O)C(=O)[O-]
- Cytochromes-C-Reduced (MNXM537; seedM:cpd26785), C34H32FeN4O4S2*2, charge -2, SMILES [*]SC(C)C1=C(C)C2=CC3=C(C(C)S[*])C(C)=C4C=C5C(C)=C(CCC(=O)[O-])C6=[N+]5[Fe-2]5(N2C1=CC1=C(C)C(CCC(=O)[O-])=C([CH+]6)N15)N43

The same reaction in each source database:
- ModelSEED: D-Lactate + 2 Cytochromes-C = Pyruvate + 2 Cytochromes-C-Reduced

Names: D-LACTATE-DEHYDROGENASE-(CYTOCHROME)-RXN; reac_267

Source identifiers: ModelSEED rxn30647
MetaNetX MNXR179321
